(2S,4S)-2-methyl-2,3,3,4-tetrahydroxytetrahydrofuran (cpd22813) in ModelSEED biochemistry

formula C5H10O5, charge 0, mass 150.0; SMILES C[C@]1(O)OC[C@H](O)C1(O)O; InChIKey BVIYGXUQVXBHQS-IMJSIDKUSA-N

Synonyms: (S)-THMF; AI-2 precursor

MetaCyc CPD-10776

Consumed in:
- (2S,4S)-2-methyl-2,3,3,4-tetrahydroxytetrahydrofuran => H2O + (2S,4S)-2-methyl-2,4-dihydroxydihydrofuran-3-one (rxn20809)
- (2S,4S)-2-methyl-2,3,3,4-tetrahydroxytetrahydrofuran + tetrahydroxoborate => 2 H2O + AI-2 (rxn20810)